MNXR122850: 3-oxo-dodecanoyl-[acyl-carrier protein] reductase

Reaction: O-(S-3R-hydroxydodecanoylpantetheine-4'-phosphoryl)-L-serine residue (MNXM12844) + NADP(+) (MNXM5) = H(+) (MNXM1) + O-(S-3-oxododecanoylpantetheine-4'-phosphoryl)-L-serine residue (MNXM728598) + NADPH (MNXM738702)
Mass and charge balanced.
Compounds:
- O-(S-3R-hydroxydodecanoylpantetheine-4'-phosphoryl)-L-serine residue (MNXM12844; chebi:78470), C26H47N3O10PS*2, charge -1, SMILES [*]N[C@@H](COP(=O)([O-])OCC(C)(C)[C@@H](O)C(=O)NCCC(=O)NCCSC(=O)C[C@H](O)CCCCCCCCC)C([*])=O
- NADP(+) (MNXM5; chebi:58349), C21H25N7O17P3, charge -3, SMILES NC(=O)C1=CC=C[N+]([C@@H]2O[C@H](COP(=O)([O-])OP(=O)([O-])OC[C@H]3O[C@@H](N4C=NC5=C4N=CN=C5N)[C@H](OP(=O)([O-])[O-])[C@@H]3O)[C@@H](O)[C@H]2O)=C1
- H(+) (MNXM1; mnx:PROTON), H, charge 1, SMILES [H+]
- O-(S-3-oxododecanoylpantetheine-4'-phosphoryl)-L-serine residue (MNXM728598; chebi:78469), C26H45N3O10PS*2, charge -1, SMILES [*]N[C@@H](COP(=O)([O-])OCC(C)(C)[C@@H](O)C(=O)NCCC(=O)NCCSC(=O)CC(=O)CCCCCCCCC)C([*])=O
- NADPH (MNXM738702; chebi:57783), C21H26N7O17P3, charge -4, SMILES NC(=O)C1=CN([C@@H]2O[C@H](COP(=O)([O-])OP(=O)([O-])OC[C@H]3O[C@@H](N4C=NC5=C4N=CN=C5N)[C@H](OP(=O)([O-])[O-])[C@@H]3O)[C@@H](O)[C@H]2O)C=CC1
EC numbers: 1.1.1.100 (3-oxoacyl-[acyl-carrier-protein] reductase); 2.3.1.85 (fatty-acid synthase system); 2.3.1.86 (fatty-acyl-CoA synthase system)

The same reaction in each source database:
- MetaCyc RXN-9532 (3-oxo-dodecanoyl-[acyl-carrier protein] reductase): a (3R)-3-hydroxydodecanoyl-[acp] + NADP+ <= a 3-oxododecanoyl-[acp] + NADPH + H+
- MetaCyc RXN66-631: a (3R)-3-hydroxydodecanoyl-[acp domain within a fatty acid synthase] + NADP+ <= a 3-oxododecanoyl-[acp domain within a fatty acid synthase] + NADPH + H+
